Plk1 (MGI:MGI:97621)
GO-CAM causal activity model. Organism: Mus musculus.

Annotated activities:
- Plk1 acts causally upstream of or within establishment of protein localization [sequence orthology: PMID 18331714]
- Plk1 acts causally upstream of or within female meiosis chromosome segregation [mutant phenotype: PMID 25533956]
- Plk1 acts causally upstream of or within homologous chromosome segregation [mutant phenotype: PMID 25533956]
- Plk1 acts causally upstream of or within peptidyl-serine phosphorylation [direct assay: PMID 27979967]
- Plk1 acts causally upstream of or within synaptonemal complex disassembly [mutant phenotype: PMID 22854038]
- Plk1 acts causally upstream of or within regulation of protein binding [mutant phenotype: PMID 27979967]
- Plk1 acts causally upstream of or within protein phosphorylation [sequence orthology: GO_REF:0000008]
- Plk1 acts causally upstream of or within protein localization to organelle [direct assay: PMID 27979967]
- Plk1 has protein binding; input Meikin [physical interaction: PMID 25533956]
- Plk1 has protein binding; input PR:000049973 [physical interaction: PMID 27979967]
- Plk1 has protein kinase activity [sequence orthology: PMID 22854038]
- Plk1 has protein serine/threonine kinase activity [direct assay: PMID 27979967]
Other statements:
- Plk1 (located in centriolar satellite) [direct assay: PMID 27979967]
- Plk1 (located in centriole) [direct assay: PMID 27979967]
- Plk1 (located in chromatin) [direct assay: PMID 22854038]
- Plk1 (located in chromosome, centromeric region (existence starts and ends during mitotic cell cycle)) [direct assay: PMID 26919979]
- Plk1 (located in chromosome, centromeric region (existence starts and ends during mitotic prometaphase)) [direct assay: PMID 26919979]
- Plk1 (located in condensed chromosome, centromeric region) [direct assay: PMID 22854038]
- Plk1 (located in kinetochore) [direct assay: PMID 25533956]
- Plk1 (located in midbody) [sequence orthology: PMID 23036704]
- Plk1 (located in mitotic spindle pole (part of embryonic stem cell; existence starts and ends during mitotic anaphase)) [direct assay: PMID 26919979]
- Plk1 (located in mitotic spindle pole (part of embryonic stem cell; existence starts and ends during mitotic metaphase)) [direct assay: PMID 26919979]
- Plk1 (located in spindle pole) [sequence orthology: PMID 18331714]
- Plk1 (located in synaptonemal complex) [direct assay: PMID 22854038]